Lysine biosynthesis II

Organism: Oryza sativa
Source: Plant Reactome R-OSA-1119283; GO: obsolete L-lysine biosynthetic process via diaminopimelate and L-2-acetamido-6-oxoheptanedioate (GO:0033360)

Part of: Amino acid biosynthesis

lysine biosynthesis II
Developed by Gramene.org

Steps in order:

Step 1: aspartate kinase
L-aspartate is converted to L-aspartyl-4-phosphate by enzymatic activity of aspartate kinase.
L-Asp + ATP => L-aspartyl-4-phosphate + ADP
Location: cytosol
Catalysed by: aspartate kinase, aspartate kinase activity (EC 2.7.2.4)
Where:
  L-Asp = L-aspartate(1-)
  L-aspartyl-4-phosphate = 4-phospho-L-aspartic acid
  aspartate kinase = any of aspartokinase (LOC_OS03G63330.1), bifunctional aspartokinase/homoserine dehydrogenase (LOC_OS08G25390.1) (Os08g0342400), aspartokinase 3 (LOC_OS01G70300.1) (Os01g0927900), aspartokinase (LOC_OS07G20544.1) (Os07g0300900), bifunctional aspartokinase/homoserine dehydrogenase (LOC_OS09G12290.1) (Os09g0294000)
Next: step 2
Leads on, in another pathway, to: aspartate-semialdehyde dehydrogenase plastidic (in Lysine biosynthesis VI)

Step 2: aspartate-semialdehyde dehydrogenase
L-aspartyl-4-phosphate is converted to L-aspartate-semialdehyde by enzymatic activity of aspartate-semialdehyde dehydrogenase.
L-aspartyl-4-phosphate + NADPH + H+ => L-aspartate-semialdehyde + NADP+ + Pi
Location: cytosol
Catalysed by: aspartate-semialdehyde dehydrogenase, aspartate-semialdehyde dehydrogenase (NADP+) activity (EC 1.2.1.11)
Where:
  L-aspartate-semialdehyde = L-aspartic 4-semialdehyde
  aspartate-semialdehyde dehydrogenase = any of semialdehyde dehydrogenase (LOC_OS03G42110.1) (Os03g0617900), semialdehyde dehydrogenase (LOC_OS03G55280.1) (Os03g0760700), semialdehyde dehydrogenase (LOC_OS10G35170.1)
Next: step 3
Leads on, in another pathway, to: homoserine dehydrogenase (in Homoserine biosynthesis)

Step 3: dihydrodipicolinate synthase
L-aspartate-semialdehyde is converted to L-2,3-dihydrodipicolinate by enzymatic activity of dihydrodipicolinate synthase.
L-aspartate-semialdehyde + PYR => L-2,3-dihydrodipicolinate + 2 H2O
Location: cytosol
Catalysed by: dihydrodipicolinate synthase, 4-hydroxy-tetrahydrodipicolinate synthase activity (EC 4.3.3.7)
Where:
  PYR = pyruvate
  L-2,3-dihydrodipicolinate = (S)-2,3-dihydrodipicolinic acid
  dihydrodipicolinate synthase = any of dihydrodipicolinate synthase (LOC_OS04G48540.1), dihydrodipicolinate synthase (LOC_OS04G18200.1) (Os04g0254000)
Next: step 4, step 10
Leads on, in another pathway, to: dihydrodipicolinate reductase plastidic (in Lysine biosynthesis VI)

Step 4: dihydrodipicolinate reductase
L-2,3-dihydrodipicolinate is converted to tetrahydrodipicolinate by enzymatic activity of dihydrodipicolinate reductase.
L-2,3-dihydrodipicolinate + NAD(P)H + H+ => tetrahydrodipicolinate + NAD(P)+
Location: cytosol
Catalysed by: dihydrodipicolinate reductase, 4-hydroxy-tetrahydrodipicolinate reductase activity (EC 1.17.1.8)
Where:
  NAD(P)H = any of NADH, NADPH
  tetrahydrodipicolinate = (S)-2,3,4,5-tetrahydrodipicolinate(2-)
  NAD(P)+ = any of NAD+, NADP+
  dihydrodipicolinate reductase = any of dihydrodipicolinate reductase (LOC_OS03G02570.1), semialdehyde dehydrogenase (LOC_OS03G42110.1) (Os03g0617900), dihydrodipicolinate reductase (LOC_OS02G24020.1) (DAPB1), uncharacterized protein ycf39 (LOC_OS08G44000.1) (Os08g0553800), glyceraldehyde-3-phosphate dehydrogenase (LOC_OS04G40950.1) (GAPC2), glyceraldehyde-3-phosphate dehydrogenase (LOC_OS02G38920.1) (GAPC3), glyceraldehyde-3-phosphate dehydrogenase (LOC_OS06G45590.1) (Os06g0666600), dihydrodipicolinate reductase (LOC_OS03G14120.1) (DAPB2), glyceraldehyde-3-phosphate dehydrogenase (LOC_OS02G07490.1) (Os02g0171100), semialdehyde dehydrogenase (LOC_OS10G35170.1), dihydrodipicolinate reductase (LOC_OS03G02690.1) (Os03g0118600), glyceraldehyde-3-phosphate dehydrogenase (LOC_OS08G03290.1) (GAPC1)
Next: step 5
Leads on, in another pathway, to: 2,3,4,5-tetrahydropyridine-2-carboxylate N-succinyltransferase (in Lysine biosynthesis I); diaminopimelate aminotransferase plastidic (in Lysine biosynthesis VI)

Step 5: tetrahydrodipicolinate N-acetyltransferase
Tetrahydropicolinate is converted to L-2-acetamido-6-oxoheptanedioate by enzymatic activity of tetrahydrodipicolinate N-acetyltransferase.
tetrahydrodipicolinate + Ac-CoA + H2O => L-2-acetamido-6-oxoheptanedioate + CoA-SH
Location: cytosol
Where:
  Ac-CoA = acetyl-CoA(4-)
  L-2-acetamido-6-oxoheptanedioate = (S)-2-acetamido-6-oxopimelic acid
  CoA-SH = coenzyme A(4-)
Next: step 6

Step 6: L-2-acetamido-6-oxoheptanedioate+L-glutamate->N-acetyl-L,L-2,6-diaminopimelate+alpha-ketoglutarate
L-2-acetamido-6-oxoheptanedioate + L-Glu => N-acetyl-L,L-2,6-diaminopimelate + 2OG
Location: cytosol
Where:
  L-Glu = L-glutamate(1-)
  2OG = 2-oxoglutarate(2-)
Next: step 7

Step 7: N-acetyldiaminopimelate deacetylase
N-acetyl-L,L-2,6-diaminopimelate is converted to L,L-diaminopimelate by enzymatic activity of N-acetyldiaminopimelate deacetylase.
N-acetyl-L,L-2,6-diaminopimelate + H2O => L,L-diaminopimelate + CH3COO-
Location: cytosol
Where:
  L,L-diaminopimelate = LL-2,6-diaminopimelic acid
  CH3COO- = acetic acid
Next: step 8
Leads on, in another pathway, to: diaminopimelate epimerase plastidic (in Lysine biosynthesis VI)

Step 8: diaminopimelate epimerase
L,L-diaminopimelate is converted to meso-diaminopimelate by enzymatic activity of diaminopimelate epimerase.
L,L-diaminopimelate => meso-diaminopimelate
Location: cytosol
Catalysed by: diaminopimelate epimerase (LOC_OS12G37960.1) (DAPF), diaminopimelate epimerase activity (EC 5.1.1.7)
Where:
  meso-diaminopimelate = meso-2,6-diaminopimelic acid
Follows, from another pathway: succinyl-diaminopimelate desuccinylase (in Lysine biosynthesis I)
Next: step 9
Leads on, in another pathway, to: diaminopimelate decarboxylase plastidic (in Lysine biosynthesis VI)

Step 9: diaminopimelate decarboxylase
Meso-diaminopimelate is converted to L-lysine by enzymatic activity of diaminopimelate decarboxylase.
meso-diaminopimelate => CO2 + L-Lys
Location: cytosol
Catalysed by: pyridoxal-dependent decarboxylase protein (LOC_OS02G24354.1) (LYSA), diaminopimelate decarboxylase activity (EC 4.1.1.20)
Where:
  L-Lys = L-lysinium(1+)

Step 10: dipicolinate synthase
L-2,3-dihydrodipicolinate + NAD+ => dipicolinate + NADH + H+
Location: cytosol

Members (22): DAPB1, DAPB2, DAPF, GAPC1, GAPC2, GAPC3, LOC_Os03g02570, LOC_Os03g63330, LOC_Os04g48540, LOC_Os10g35170, LYSA, Os01g0927900, Os02g0171100, Os03g0118600, Os03g0617900, Os03g0760700, Os04g0254000, Os06g0666600, Os07g0300900, Os08g0342400, Os08g0553800, Os09g0294000